Reaction: O2 + 1,2-Dihydroxy-8-methylnaphthalene <-> 2-Hydroxy-8-methylchromene-2-carboxylate (SABIO-RK)